Protein: Th (tyrosine hydroxylase)
Species: Rattus norvegicus
Database: PhosphoSitePlus regulatory sites
Protein type: Amino Acid Metabolism - tyrosine; EC 1.14.16.2; Endoplasmic reticulum; Mitochondrial; Oxidoreductase; Vesicle
UniProt: P04177

Modified sites with a known effect (4):
- S8 phosphorylation: MPTPSAPsPQPKGFR | domain TOH_N | function: protein stabilization | note: Phosphorylation of S8  S19 and S31 (more stable) may stabilize TH already phosphorylated at S40 (least stable). | PMID 15639226
- S19 phosphorylation: KGFRRAVsEQDAKQA | domain TOH_N | function: protein stabilization; molecular association, regulation; protein conformation; enzymatic activity, induced | protein binding: 14-3-3 theta (induced) | PMID 10820208; 11502746; 14675149; 15228599; 15639226; 9751201
- S31 phosphorylation: KQAEAVTsPRFIGRR | domain TOH_N | function: protein stabilization; enzymatic activity, induced | note: Phosphorylation of S8  S19 and S31 (more stable) may stabilize TH already phosphorylated at S40 (least stable). | PMID 12124439; 1347949; 15228599; 15639226
- S40 phosphorylation: RFIGRRQsLIEDARK | domain TOH_N | function: protein stabilization; molecular association, regulation; protein conformation; enzymatic activity, induced | PMID 10820208; 11502746; 12124439; 12692140; 1347949; 15228599; 15639226; 17507557; 21302933; 33078695; 9751201
